Organism: Homo sapiens

Regulation collected from pathway and interaction resources:
- CD14 (Monocyte differentiation antigen CD14) activates [this gene product] [Cui2007, DIP, HINT, HPRD, InnateDB, Lit-BM-17, SPIKE, Wang; PMID 18765807, 10395652, 11986301, 16189514]
- HMGB1 (High mobility group protein B1) activates [this gene product] [CellTalkDB, Cellinker, HINT, HPRD, KEGG; PMID 20192808, 23519706, 16267105, 20067962]
- BGN (Biglycan) acts on [this gene product] [CellTalkDB, Cellinker, Fantom5, ICELLNET, Ramilowski2015, STRING, Wang, connectomeDB2020, iTALK; PMID 16025156, 23350913, 24480070]
- HSP90B1 (Endoplasmin) acts on [this gene product] [CellTalkDB, Fantom5, HINT, HPRD, InnateDB, SPIKE, iTALK; PMID 11912201, 11584270, 16189514]
- DCN (Decorin) acts on [this gene product] [Cellinker, ICELLNET, InnateDB, connectomeDB2020; PMID 23350913, 22087031]
- HRAS (GTPase HRas) acts on [this gene product] [CellTalkDB, Fantom5, HPRD, InnateDB, Ramilowski2015, iTALK; PMID 15496409, 15007072]
- VCAN (Versican core protein) acts on [this gene product] [CellTalkDB, Cellinker, Fantom5, ICELLNET, Ramilowski2015, STRING, Wang, connectomeDB2020, iTALK; PMID 19122641, 26711349]
- ANXA2 (Annexin A2) acts on [this gene product] [ICELLNET, connectomeDB2020; PMID 26885373]
- APOC3 (Apolipoprotein C-III) acts on [this gene product] [CellTalkDB, Fantom5, STRING, iTALK; PMID 32196115]
- CCN1 (CCN family member 1) acts on [this gene product] [CellTalkDB; PMID 32144270]
- IRAK1 (Interleukin-1 receptor-associated kinase 1) activates [this gene product] [Cui2007, HPRD, InnateDB, Macrophage, PhosphoPoint, Wang; PMID 10395652]
- PRG4 (Proteoglycan 4) acts on [this gene product] [ICELLNET, connectomeDB2020; PMID 26643105]
- RIPK2 (Receptor-interacting serine/threonine-protein kinase 2) acts on [this gene product] [HPRD, InnateDB, PhosphoPoint; PMID 11894098]
- RNASE2 (Non-secretory ribonuclease) activates [this gene product] [CellTalkDB, Cellinker, Fantom5, ICELLNET, Ramilowski2015, Wang, connectomeDB2020, iTALK, talklr; PMID 18195069]
- SAA1 (Serum amyloid A-1 protein) activates [this gene product] [CellTalkDB, Wang; PMID 26290589]
- SFTPA1 (Pulmonary surfactant-associated protein A1) acts on [this gene product] [CellTalkDB, Cellinker, Fantom5, HPRD, ICELLNET, InnateDB, Ramilowski2015, connectomeDB2020, iTALK; PMID 11724772]
- SFTPA2 (Pulmonary surfactant-associated protein A2) acts on [this gene product] [ICELLNET; PMID 11724772]
- ZG16B (Pancreatic adenocarcinoma up-regulated factor) acts on [this gene product] [CellTalkDB, Fantom5, ICELLNET, Ramilowski2015, connectomeDB2020, iTALK, talklr; PMID 20802527]
- Signalling regulators without a cited paper, each activates [this gene product]: CSF2, IL6, NFKB1, OAZ1, ODC1, VDAC1 [Wang]; HSPA1A, HSPA1B [KEGG]
- Signalling regulators without a cited paper, each inhibits [this gene product]: TGFB1, TNFAIP3, VIP [Wang]
- NFKB1 complex induces transcription of [this gene product] [ExTRI, GEREDB, TRRUST; PMID 11160251, 11254708, 11739511, 12097382, 12686724, 17728249, 19779021]
- NFKB1+NFKB2 complex induces transcription of [this gene product] [ExTRI, GEREDB, TRRUST; PMID 11160251, 11254708, 11739511, 12097382, 12686724, 17728249, 19779021]
- NFKB1+REL complex induces transcription of [this gene product] [ExTRI, GEREDB, TRRUST; PMID 11160251, 11254708, 11739511, 12097382, 12686724, 17728249, 19779021]
- NFKB1+RELA complex induces transcription of [this gene product] [ExTRI, GEREDB, TRRUST; PMID 11160251, 11254708, 11739511, 12097382, 12686724, 17728249, 19779021]
- NFKB1+RELB complex induces transcription of [this gene product] [ExTRI, GEREDB, TRRUST; PMID 11160251, 11254708, 11739511, 12097382, 12686724, 17728249, 19779021]
- NFKB2 complex induces transcription of [this gene product] [ExTRI, GEREDB, TRRUST; PMID 11160251, 11254708, 11739511, 12097382, 12686724, 17728249, 19779021]
- NFKB2+REL complex induces transcription of [this gene product] [ExTRI, GEREDB, TRRUST; PMID 11160251, 11254708, 11739511, 12097382, 12686724, 17728249, 19779021]
- NFKB2+RELA complex induces transcription of [this gene product] [ExTRI, GEREDB, TRRUST; PMID 11160251, 11254708, 11739511, 12097382, 12686724, 17728249, 19779021]
- NFKB2+RELB complex induces transcription of [this gene product] [ExTRI, GEREDB, TRRUST; PMID 11160251, 11254708, 11739511, 12097382, 12686724, 17728249, 19779021]
- REL complex induces transcription of [this gene product] [ExTRI, GEREDB, TRRUST; PMID 11160251, 11254708, 11739511, 12097382, 12686724, 17728249, 19779021]
- RELA complex induces transcription of [this gene product] [ExTRI, GEREDB, TRRUST; PMID 11160251, 11254708, 11739511, 12097382, 12686724, 17728249, 19779021]
- RELA+RELB complex induces transcription of [this gene product] [ExTRI, GEREDB, TRRUST; PMID 11160251, 11254708, 11739511, 12097382, 12686724, 17728249, 19779021]
- RELB complex induces transcription of [this gene product] [ExTRI, GEREDB, TRRUST; PMID 11160251, 11254708, 11739511, 12097382, 12686724, 17728249, 19779021]
- REL+RELA complex induces transcription of [this gene product] [ExTRI, GEREDB, TRRUST; PMID 11160251, 11254708, 11739511, 12097382, 12686724, 17728249, 19779021]
- REL+RELB complex induces transcription of [this gene product] [ExTRI, GEREDB, TRRUST; PMID 11160251, 11254708, 11739511, 12097382, 12686724, 17728249, 19779021]
- RELA (Transcription factor p65) induces transcription of [this gene product] [ExTRI, GEREDB, TRRUST, DoRothEA confidence D; PMID 11739511, 12686724, 17728249, 19779021]
- SP1 (Transcription factor Sp1) induces transcription of [this gene product] [ExTRI, TRRUST, DoRothEA confidence D; PMID 11739511, 15345653, 18423053, 18583567]
- HIF1A (Hypoxia-inducible factor 1-alpha) induces transcription of [this gene product] [ARACNe-GTEx, DoRothEA-A, HTRIdb, JASPAR, TFe, TRRUST, DoRothEA confidence A; PMID 18159247, 19828020]
- NFKB1 (Nuclear factor NF-kappa-B p105 subunit) induces transcription of [this gene product] [RegNetwork, TRED, TRRUST, DoRothEA confidence A; PMID 12686724, 19779021]
- AR (Androgen receptor) regulates transcription of [this gene product] [HTRIdb; PMID 20610535]
- CREB1 (Cyclic AMP-responsive element-binding protein 1) induces transcription of [this gene product] [ExTRI, NTNU.Curated; PMID 17728249]
- ESR1 (Estrogen receptor) induces transcription of [this gene product] [ExTRI, NTNU.Curated; PMID 24508688]
- FOXP3 (Forkhead box protein P3) regulates transcription of [this gene product] [HTRIdb; PMID 20554955]
- NR3C1 (Glucocorticoid receptor) induces transcription of [this gene product] [ExTRI, NTNU.Curated; PMID 15143169]
- STAT5A (Signal transducer and activator of transcription 5A) induces transcription of [this gene product] [ExTRI, TFactS; PMID 11254708]
- STAT5B (Signal transducer and activator of transcription 5B) induces transcription of [this gene product] [TFactS; PMID 11254708]
- hsa-miR-19a targets the mRNA of [this gene product] [miRTarBase; PMID 22105995, 28078022]
- hsa-let-7b-5p targets the mRNA of [this gene product] [miRTarBase; PMID 32669469]
- hsa-miR-105 targets the mRNA of [this gene product] [miRTarBase, miRecords; PMID 19509287]
- hsa-miR-1236-3p targets the mRNA of [this gene product] [miRTarBase; PMID 32913496]
- hsa-miR-143 targets the mRNA of [this gene product] [ncRDeathDB; PMID 25270212]
- hsa-miR-143* targets the mRNA of [this gene product] [ncRDeathDB; PMID 25270212]
- hsa-miR-144-3p targets the mRNA of [this gene product] [miRTarBase; PMID 32669469]
- hsa-miR-146;hsa-miR-146a targets the mRNA of [this gene product] [miRTarBase; PMID 20375304]
- hsa-miR-154 targets the mRNA of [this gene product] [miRTarBase; PMID 24242044]
- hsa-miR-155* targets the mRNA of [this gene product] [ncRDeathDB; PMID 25721573]
- hsa-miR-155-5p targets the mRNA of [this gene product] [ncRDeathDB; PMID 25721573]
- hsa-miR-19b-3p targets the mRNA of [this gene product] [miRTarBase; PMID 22105995]
- hsa-miR-21 targets the mRNA of [this gene product] [miRTarBase; PMID 32669469]
- Binding partners, no direction known: CXCR4 [DIP, HINT; PMID 18765807, 20802527]; EGFR [HINT, InnateDB, IntAct, Lit-BM-17, SPIKE; PMID 17126326, 24658140, 25402006, 31980649]; LY96 [HPRD, InnateDB, Wang; PMID 11160242]; PIK3R1 [HINT, HPRD, InnateDB; PMID 15007072, 18836450, 23247210, 26055819]; S100A12 [Cui2007, Wang]; TLR1 [Cui2007, HINT, HPMR, HPRD, InnateDB, KEGG, Macrophage, Wang; PMID 12077222, 16848791, 17889651, 23155421, 16455995, 20348427, 22673208]; TLR10 [HINT, HPMR, HPRD, InnateDB; PMID 15728506, 23155421, 20348427]; TLR6 [Cui2007, HINT, HPMR, HPRD, IntAct, KEGG, Macrophage, Wang; PMID 20067962, 23155421, 16455995, 12077222]; TRIP6 [HPRD, InnateDB; PMID 15657077]

Intercellular roles and location: adhesion, cell adhesion, cell surface, extracellular, intracellular, matrix adhesion, plasma membrane, plasma membrane transmembrane, receptor, transmembrane, transmembrane predicted
SIGNOR pathways: EBV infection

Target: TLR2
Identifier: O60603
Protein name: Toll-like receptor 2